A KEGG ortholog group

[Functional classification]
* KEGG Orthology (KO) > Brite Hierarchies > Protein families: signaling and cellular processes > Cytoskeleton proteins
* Cytoskeleton proteins > Eukaryotic cytoskeleton proteins > Actin filaments / Microfilaments > Actin-binding proteins > Others

The ortholog described above: coactosin
KEGG ortholog K28102
Symbol: COTL1, COAA

[Genes in model organisms]
* Homo sapiens (human): COTL1
* Mus musculus (house mouse): Cotl1
* Drosophila melanogaster (fruit fly): CG6891
* Rattus norvegicus (rat): Cotl1
* Danio rerio (zebrafish): cotl1

[References]
* Provost P et al. Coactosin-like protein, a human F-actin-binding protein: critical role of lysine-75. Biochem J 359:255-63 (2001) PMID:11583571
* Hasan MM et al. Coactosin Phosphorylation Controls Entamoeba histolytica Cell Membrane Protrusions and Cell Motility. mBio 11:mBio.00660-20 (2020) PMID:32753489
